MNXR164599: reaction in the MetaNetX namespace

Reaction: NADH (MNXM10) + H(+) (MNXM1) + O2 (MNXM735438) + 4beta-hydroxymethyl-4alpha-methyl-5alpha-cholesta-8-en-3beta-ol (MNXM819208) = 4beta-formyl-4alpha-methyl-5alpha-cholesta-8-en-3beta-ol (MNXM819209) + NAD(+) (MNXM8) + 2 H2O (WATER)
Mass and charge balanced.
Compounds:
- NADH (MNXM10; chebi:57945), C21H27N7O14P2, charge -2, SMILES NC(=O)C1=CN([C@@H]2O[C@H](COP(=O)([O-])OP(=O)([O-])OC[C@H]3O[C@@H](N4C=NC5=C4N=CN=C5N)[C@H](O)[C@@H]3O)[C@@H](O)[C@H]2O)C=CC1
- H(+) (MNXM1; mnx:PROTON), H, charge 1, SMILES [H+]
- O2 (MNXM735438; chebi:15379), O2, charge 0, SMILES O=O
- 4beta-hydroxymethyl-4alpha-methyl-5alpha-cholesta-8-en-3beta-ol (MNXM819208; metacycM:CPD-21734), C29H50O2, charge 0, SMILES CC(C)CCC[C@@H](C)[C@H]1CC[C@H]2C3=C(CC[C@]12C)[C@@]1(C)CC[C@H](O)[C@](C)(CO)[C@@H]1CC3
- 4beta-formyl-4alpha-methyl-5alpha-cholesta-8-en-3beta-ol (MNXM819209; metacycM:CPD-21735), C29H48O2, charge 0, SMILES CC(C)CCC[C@@H](C)[C@H]1CC[C@H]2C3=C(CC[C@]12C)[C@@]1(C)CC[C@H](O)[C@](C)(C=O)[C@@H]1CC3
- NAD(+) (MNXM8; chebi:57540), C21H26N7O14P2, charge -1, SMILES NC(=O)C1=CC=C[N+]([C@@H]2O[C@H](COP(=O)([O-])OP(=O)([O-])OC[C@H]3O[C@@H](N4C=NC5=C4N=CN=C5N)[C@H](O)[C@@H]3O)[C@@H](O)[C@H]2O)=C1
- H2O (WATER; mnx:WATER), H2O, charge 0, SMILES [H]O[H]

The same reaction in each source database:
- MetaCyc RXN-20121: 4beta-hydroxymethyl-4alpha-methyl-5alpha-cholesta-8-en-3beta-ol + NADH + dioxygen + H+ => 4beta-formyl-4alpha-methyl-5alpha-cholesta-8-en-3beta-ol + NAD+ + 2 H2O
